Thiamine diphosphate biosynthesis in Agathobacter rectalis (strain ATCC 33656 / DSM 3377 / JCM 17463 / KCTC 5835 / VPI 0990) (Eubacterium rectale)

Class: Cofactor biosynthesis

Member: Probable tRNA sulfurtransferase, gene thiI (EUBREC_1900), UniProt C4ZAY9, EC 2.8.1.4
  [ThiI sulfur-carrier protein]-S-sulfanyl-L-cysteine + a uridine in tRNA + 2 reduced [2Fe-2S]-[ferredoxin] + ATP + H(+) = [ThiI sulfur-carrier protein]-L-cysteine + a 4-thiouridine in tRNA + 2 oxidized [2Fe-2S]-[ferredoxin] + AMP + diphosphate [RHEA:24176]
  [ThiS sulfur-carrier protein]-C-terminal Gly-Gly-AMP + S-sulfanyl-L-cysteinyl-[cysteine desulfurase] + AH2 = [ThiS sulfur-carrier protein]-C-terminal-Gly-aminoethanethioate + L-cysteinyl-[cysteine desulfurase] + A + AMP + 2 H(+) [RHEA:43340]
  Location: Cytoplasm
  Evidence for the pathway: by sequence model
